D-Xylono-1,4-lactone 5-phosphate
KEGG compound C22034
Also called: 5-Phospho-D-xylono-1,4-lactone

Properties:
* Formula: C5H9O8P
* Exact mass: 228.0035
* Mol weight: 228.09

Reactions:
* D-Xylono-1,4-lactone 5-phosphate + H2O <=> 5-Phospho-D-xylonate (R12248, EC 3.1.1.104)

Cross-references:
* PubChem: 384585094
